Organism: Streptococcus thermophilus (strain ATCC BAA-250 / LMG 18311)

Sub-pathway: S-adenosyl-L-methionine from L-methionine
Step 1 of 1: S-adenosylmethionine synthase, gene metK (stu1172), UniProt Q5M434, EC 2.5.1.6
  L-methionine + ATP + H2O = S-adenosyl-L-methionine + phosphate + diphosphate [RHEA:21080]
  Cofactors: Mg(2+), K(+)
  Location: Cytoplasm
  Evidence for the pathway: by sequence model

Pathway: S-adenosyl-L-methionine biosynthesis (amino-acid biosynthesis) in Streptococcus thermophilus (strain ATCC BAA-250 / LMG 18311).
